An enzyme

## Reaction
- L-carnitine + a [Co(I) quaternary-amine-specific corrinoid protein] = a [methyl-Co(III) quaternary-amine-specific corrinoid protein] + L-norcarnitine

## Reactions in KEGG
- L-Carnitine + Co(I) corrinoid protein <=> Methyl-Co(III) corrinoid protein + L-Norcarnitine (R12930)

## Substrates
- L-carnitine; [Co(I) quaternary-amine-specific corrinoid protein]

## Products
- [methyl-Co(III) quaternary-amine-specific corrinoid protein]; L-norcarnitine

This enzyme is L-carnitine---corrinoid protein Co-methyltransferase.
EC 2.1.1.383
Class: Transferases > Transferring one-carbon groups > Methyltransferases
Systematic name: L-carnitine:[Co(I) quaternary-amine-specific corrinoid protein] Co-methyltransferase
Also called: mtcB (gene name)

## Comment
- The enzyme, characterized from the bacterium Eubacterium limosum, is a component of a system that transfers a methyl group from L-carnitine to tetrahydrofolate, as part of an L-carnitine degradation pathway. The resulting 5-methyltetrahydrofolate is processed to acetyl-CoA via the Wood---Ljungdahl pathway.

## Orthologs
- L-carnitine---corrinoid protein Co-methyltransferase (mtcB, K25600)

## History
- EC 2.1.1.383 created 2021

## References
- Kountz DJ et al. MtcB, a member of the MttB superfamily from the human gut acetogen Eubacterium limosum, is a cobalamin-dependent carnitine demethylase. J Biol Chem 295:11971-11981 (2020) PMID:32571881
